Isopentenyl diphosphate biosynthesis via DXP pathway in Brevibacillus brevis (strain 47 / JCM 6285 / NBRC 100599)

Class: Isoprenoid biosynthesis

Sub-pathway: isopentenyl diphosphate from 1-deoxy-D-xylulose 5-phosphate
Step 1 of 6: 1-deoxy-D-xylulose 5-phosphate reductoisomerase, gene dxr (BBR47_34420), UniProt C0ZF60, EC 1.1.1.267
  1-deoxy-D-xylulose 5-phosphate + NADPH + H(+) => 2-C-methyl-D-erythritol 4-phosphate + NADP(+) [RHEA:13717]
  Cofactors: Mg(2+), Mn(2+)
  Evidence for the pathway: by sequence model
Step 3 of 6: 4-diphosphocytidyl-2-C-methyl-D-erythritol kinase, gene ispE (BBR47_00930), UniProt C0ZHC9, EC 2.7.1.148
  4-CDP-2-C-methyl-D-erythritol + ATP = 4-CDP-2-C-methyl-D-erythritol 2-phosphate + ADP + H(+) [RHEA:18437]
  Evidence for the pathway: by sequence model
Step 5 of 6: 4-hydroxy-3-methylbut-2-en-1-yl diphosphate synthase (flavodoxin), gene ispG (BBR47_34400), UniProt C0ZF58, EC 1.17.7.3
  (2E)-4-hydroxy-3-methylbut-2-enyl diphosphate + oxidized [flavodoxin] + H2O + 2 H(+) = 2-C-methyl-D-erythritol 2,4-cyclic diphosphate + reduced [flavodoxin] [RHEA:43604]
  Cofactors: [4Fe-4S] cluster
  Evidence for the pathway: by sequence model
Step 6 of 6: 4-hydroxy-3-methylbut-2-enyl diphosphate reductase, gene ispH (BBR47_49230), UniProt C0ZL73, EC 1.17.7.4
  isopentenyl diphosphate + 2 oxidized [2Fe-2S]-[ferredoxin] + H2O = (2E)-4-hydroxy-3-methylbut-2-enyl diphosphate + 2 reduced [2Fe-2S]-[ferredoxin] + 2 H(+) [RHEA:24488]
  dimethylallyl diphosphate + 2 oxidized [2Fe-2S]-[ferredoxin] + H2O = (2E)-4-hydroxy-3-methylbut-2-enyl diphosphate + 2 reduced [2Fe-2S]-[ferredoxin] + 2 H(+) [RHEA:24825]
  Cofactors: [4Fe-4S] cluster
  Function: Catalyzes the conversion of 1-hydroxy-2-methyl-2-(E)-butenyl 4-diphosphate (HMBPP) into a mixture of isopentenyl diphosphate (IPP) and dimethylallyl diphosphate (DMAPP). Acts in the terminal step of the DOXP/MEP pathway for isoprenoid precursor biosynthesis.
  Evidence for the pathway: by sequence model
